hellebrigenin
Homo sapiens, Comparative Toxicogenomics Database, MeSH C001330

Hellebrigenin results in increased phosphorylation of protein:
- ATM, CDK1, CHEK2 (PMID 24954031)

Hellebrigenin affects the localization of protein:
- BAX (PMID 24954031)

Hellebrigenin results in increased expression of protein:
- CCNB1 (PMID 24954031)

Hellebrigenin results in decreased phosphorylation of protein:
- CDC25C (PMID 24954031)

Hellebrigenin results in increased activity of protein:
- PARP1 (PMID 24954031)

Interactions in context:
- hellebrigenin results in decreased phosphorylation of and results in decreased expression of AKT1 protein (PMID 24954031)

Effects on cell and tissue processes:
- hellebrigenin results in increased activation of cysteine-type endopeptidase activity, in Hep G2 Cells (PMID 24954031)
- AKT1 mutant form promotes the reaction [hellebrigenin results in increased apoptotic process], in Hep G2 Cells (PMID 24954031)
- hellebrigenin results in increased apoptotic process, in Hep G2 Cells (PMID 24954031)
- IGF1 protein inhibits the reaction [hellebrigenin results in increased apoptotic process], in Hep G2 Cells (PMID 24954031)
- hellebrigenin results in decreased cell population proliferation, in Hep G2 Cells (PMID 24954031)
- hellebrigenin results in increased cellular response to DNA damage stimulus, in Hep G2 Cells (PMID 24954031)
- AKT1 mutant form inhibits the reaction [hellebrigenin results in increased negative regulation of mitotic cell cycle], in Hep G2 Cells (PMID 24954031)
- hellebrigenin results in increased negative regulation of mitotic cell cycle, in Hep G2 Cells (PMID 24954031)
- hellebrigenin affects regulation of mitochondrial membrane potential, in Hep G2 Cells (PMID 24954031)
- hellebrigenin results in increased release of cytochrome c from mitochondria, in Hep G2 Cells (PMID 24954031)
